Regulated entity: TRIM39
Type: protein
Organism: Homo sapiens
Identifier: Q9HCM9
Protein name: E3 ubiquitin-protein ligase TRIM39

Curated causal relations that act on it:
1. Ub:E2 (complex: E2 conjugating enzyme, Ubiquitin) up-regulates the activity of TRIM39 by ubiquitination.
  Evidence (PMID 34199813; Homo sapiens): The ubiquitination process is mediated sequentially by three classes of enzymes consisting of a Ub-activating enzyme E1, a Ub-conjugating enzyme E2, and a Ub ligase E3. Ub is first activated by E1 in an adenosine 5′-triphosphate (ATP)-dependent manner t